Category: ATP binding cassette subfamily D
Organism: Homo sapiens
Source: HGNC, mainclass

Members (4):
ABCD1, ABCD2, ABCD3, ABCD4